# cg1648 regulon

Organism: Corynebacterium glutamicum ATCC 13032
Source: CoryneRegNet 7

Repressed targets (6):
Operon starting at cg1653
  - pctA (cg1652): predicted
  - cg1648: predicted
  - pctB (cg1651): predicted
  - pctD (cg1649): predicted
  - pctC (cg1650): predicted
  - pgp1 (cg1653): predicted
